σE stress response pathway
A Suppressor Mutation That Creates a Faster and More Robust σE Envelope Stress Response. Anna Konovalova, et al. J Bacteriol. 2016 Sep 1;198(17):2345-2351. PMC4984553, F1

σE stress response pathway. σE is encoded by the rpoE gene, which is transcribed with rseABC from a σ70 promoter. RseA is an IM protein, which binds and inhibits σE. When the OMP assembly pathway is compromised, OMPs misfold in the periplasm and a YXF motif activates the DegS protease. DegS initiates the proteolytic pathway, and RseA is further degraded by the RseP and Clp proteases. σE is released and activates expression from σE-dependent promoters, e.g., those of the micA gene and the rpoE-rse and rseABC operons.
